Curated chemical-gene interactions, Comparative Toxicogenomics Database
Organism: organism not stated

Interactions in context:
- the compound binds to and results in decreased activity of PDE4D protein (PMID 23871879)

Compound: moracin M (MeSH C568020)
